Organism: Bacteria and Archaea
Source: COG database 2024

Orthologous groups:
- FhaC: Two-partner (type Vb) secretion system  protein, HlyB/FhaC/ShlB/HecB family (COG2831; category intracellular trafficking, secretion, and vesicular transport; PDB 2MHJ)
- TamB: Autotransporter translocation and assembly protein TamB (COG2911; category intracellular trafficking, secretion, and vesicular transport; PMID 29129383; PDB 5VTG)
- Hia: Type Vc autotransporter adhesin, Ata/Hia family (COG5295; category intracellular trafficking, secretion, and vesicular transport, extracellular structures; PMID 15590781; PDB 2GR7)
- EstA: Secreted esterase EstA, contains T5SS autotransporter beta-barrel domain (COG5571; category intracellular trafficking, secretion, and vesicular transport; PMID 17631636, 25881492; PDB 3KVN)

Pathway or functional system: Type V secretion system
